Fatty acid biosynthesis
Source: KEGG, through Pathway Commons. Organism: Saccharomyces cerevisiae.
Linked maps: Citrate cycle (TCA cycle); Fatty acid degradation; Lipoic acid metabolism; Pyruvate metabolism; beta-Alanine metabolism
Genes (1): FAS1
Small molecules (30): (R)-3-Hydroxydodecanoyl-[acp]; (R)-3-Hydroxyhexanoyl-[acp]; 3-Oxodecanoyl-[acp]; 3-Oxododecanoyl-[acp]; 3-Oxohexanoyl-[acp]; 3-Oxooctanoyl-[acp]; 3-Oxostearoyl-[acp]; 3-Oxotetradecanoyl-[acp]; 3-oxopalmitoyl-[acyl-carrier protein]; 5-(N,N-hexamethylene)amiloride; Butyryl-[acp]; Hexanoyl-[acp]; acetoacetyl-[acp]; acetyl-CoA; acetyl-[acyl-carrier protein]; carbon dioxide; carboxyacetyl-[acyl-carrier protein]; decanoyl-[acyl-carrier protein]; hexadecanoic acid; holo-[acyl-carrier protein]; malonyl-CoA; myristoyl-[acyl-carrier protein]; octanoyl-[acyl-carrier protein]; palmitoyl-CoA; palmitoyl-[acyl-carrier protein]; trans-Dec-2-enoyl-[acp]; trans-Dodec-2-enoyl-[acp]; trans-Hex-2-enoyl-[acp]; trans-Hexadec-2-enoyl-[acp]; trans-Tetradec-2-enoyl-[acp]
These relations were computed from reaction records, so a cited paper may support only one of the underlying steps.

Network:
- Each of trans-Dec-2-enoyl-[acp], trans-Dodec-2-enoyl-[acp], trans-Hex-2-enoyl-[acp], trans-Hexadec-2-enoyl-[acp], trans-Tetradec-2-enoyl-[acp], hexadecanoic acid, holo-[acyl-carrier protein], (R)-3-Hydroxydodecanoyl-[acp], (R)-3-Hydroxyhexanoyl-[acp], palmitoyl-[acyl-carrier protein], 5-(N,N-hexamethylene)amiloride is consumed under control of FAS1.
- trans-Dodec-2-enoyl-[acp] is used to produce (R)-3-Hydroxydodecanoyl-[acp].
- trans-Hex-2-enoyl-[acp] is used to produce (R)-3-Hydroxyhexanoyl-[acp].
- trans-Tetradec-2-enoyl-[acp] is used to produce 5-(N,N-hexamethylene)amiloride.
- acetyl-CoA is used to produce malonyl-CoA [PMID 7732023, 16854592, 18455495].
- palmitoyl-CoA is used to produce 3-Oxostearoyl-[acp], holo-[acyl-carrier protein].
- malonyl-CoA is used to produce acetyl-CoA.
- hexadecanoic acid is used to produce palmitoyl-[acyl-carrier protein].
- 3-Oxodecanoyl-[acp] is used to produce carboxyacetyl-[acyl-carrier protein], octanoyl-[acyl-carrier protein].
- 3-Oxododecanoyl-[acp] is used to produce (R)-3-Hydroxydodecanoyl-[acp], carboxyacetyl-[acyl-carrier protein], decanoyl-[acyl-carrier protein].
- 3-oxopalmitoyl-[acyl-carrier protein] is used to produce carboxyacetyl-[acyl-carrier protein], myristoyl-[acyl-carrier protein].
- 3-Oxohexanoyl-[acp] is used to produce (R)-3-Hydroxyhexanoyl-[acp], Butyryl-[acp], carboxyacetyl-[acyl-carrier protein].
- 3-Oxooctanoyl-[acp] is used to produce Hexanoyl-[acp], carboxyacetyl-[acyl-carrier protein].
- 3-Oxotetradecanoyl-[acp] is used to produce 5-(N,N-hexamethylene)amiloride, carboxyacetyl-[acyl-carrier protein].
- acetyl-[acyl-carrier protein] is used to produce acetoacetyl-[acp], holo-[acyl-carrier protein].
- carboxyacetyl-[acyl-carrier protein] is used to produce 3-Oxodecanoyl-[acp], 3-Oxododecanoyl-[acp], 3-Oxohexanoyl-[acp], 3-Oxooctanoyl-[acp], 3-Oxostearoyl-[acp], 3-Oxotetradecanoyl-[acp], 3-oxopalmitoyl-[acyl-carrier protein], acetoacetyl-[acp], holo-[acyl-carrier protein].
- holo-[acyl-carrier protein] is used to produce Butyryl-[acp], Hexanoyl-[acp], acetyl-[acyl-carrier protein], carboxyacetyl-[acyl-carrier protein], decanoyl-[acyl-carrier protein], myristoyl-[acyl-carrier protein], octanoyl-[acyl-carrier protein], palmitoyl-CoA, palmitoyl-[acyl-carrier protein].
- acetoacetyl-[acp] is used to produce acetyl-[acyl-carrier protein], carboxyacetyl-[acyl-carrier protein].
- Butyryl-[acp] is used to produce 3-Oxohexanoyl-[acp], holo-[acyl-carrier protein].
- (R)-3-Hydroxydodecanoyl-[acp] is used to produce 3-Oxododecanoyl-[acp], trans-Dodec-2-enoyl-[acp].
- (R)-3-Hydroxyhexanoyl-[acp] is used to produce 3-Oxohexanoyl-[acp], trans-Hex-2-enoyl-[acp].
- decanoyl-[acyl-carrier protein] is used to produce 3-Oxododecanoyl-[acp], holo-[acyl-carrier protein].
- myristoyl-[acyl-carrier protein] is used to produce 3-oxopalmitoyl-[acyl-carrier protein], holo-[acyl-carrier protein].
- palmitoyl-[acyl-carrier protein] is used to produce 3-Oxostearoyl-[acp], hexadecanoic acid, holo-[acyl-carrier protein].
- Hexanoyl-[acp] is used to produce 3-Oxooctanoyl-[acp], holo-[acyl-carrier protein].
- 5-(N,N-hexamethylene)amiloride is used to produce 3-Oxotetradecanoyl-[acp], trans-Tetradec-2-enoyl-[acp].
- octanoyl-[acyl-carrier protein] is used to produce 3-Oxodecanoyl-[acp], holo-[acyl-carrier protein].
- 3-Oxostearoyl-[acp] is used to produce carboxyacetyl-[acyl-carrier protein], palmitoyl-CoA, palmitoyl-[acyl-carrier protein].
- FAS1 controls production of (R)-3-Hydroxydodecanoyl-[acp], (R)-3-Hydroxyhexanoyl-[acp], 5-(N,N-hexamethylene)amiloride, hexadecanoic acid, holo-[acyl-carrier protein], palmitoyl-[acyl-carrier protein], trans-Dec-2-enoyl-[acp], trans-Dodec-2-enoyl-[acp], trans-Hex-2-enoyl-[acp], trans-Hexadec-2-enoyl-[acp], trans-Tetradec-2-enoyl-[acp].
- palmitoyl-CoA reacts with carboxyacetyl-[acyl-carrier protein], palmitoyl-[acyl-carrier protein].
- Each of hexadecanoic acid, 3-Oxotetradecanoyl-[acp] reacts with holo-[acyl-carrier protein].
- Each of 3-Oxodecanoyl-[acp], 3-Oxododecanoyl-[acp], 3-oxopalmitoyl-[acyl-carrier protein], 3-Oxohexanoyl-[acp], 3-Oxooctanoyl-[acp] reacts with carbon dioxide, holo-[acyl-carrier protein].
- carbon dioxide reacts with 3-Oxostearoyl-[acp], 3-Oxotetradecanoyl-[acp], acetoacetyl-[acp], holo-[acyl-carrier protein].
- acetyl-[acyl-carrier protein] reacts with carboxyacetyl-[acyl-carrier protein].
- carboxyacetyl-[acyl-carrier protein] reacts with Butyryl-[acp], Hexanoyl-[acp], decanoyl-[acyl-carrier protein], myristoyl-[acyl-carrier protein], octanoyl-[acyl-carrier protein], palmitoyl-[acyl-carrier protein].
- holo-[acyl-carrier protein] reacts with 3-Oxostearoyl-[acp], acetoacetyl-[acp].